MNXR202534: reaction in the MetaNetX namespace

Reaction: NADH + butan-2-one + H(+) + NH4(+) = (S)-sec-butylamine + NAD(+) + H2O
Mass and charge balanced.

The same reaction in each source database:
- Rhea 76851: (S)-sec-butylamine + NAD(+) + H2O = butan-2-one + NH4(+) + NADH + H(+)
